Relations of Homo sapiens RAB11FIP3 in PhosphoSitePlus, through Pathway Commons

RAB11FIP3 has its phosphorylation controlled by CDK1 [PMID 22401586, 23186163, 23312004, 24670416, 24719451, 27251275].